THO complex subunit 5 homolog (gene THOC5, UniProt Q13769, HMDBP14137); also called Functional spliceosome-associated protein 79, NF2/meningioma region protein pK1.3, Placental protein 39.2, hTREX90, fSAP79, PP39.2

Organism: Homo sapiens
Specific function: Acts as component of the THO subcomplex of the TREX complex which is thought to couple mRNA transcription, processing and nuclear export, and which specifically associates with spliced mRNA and not with unspliced pre-mRNA. TREX is recruited to spliced mRNAs by a transcription-independent mechanism, binds to mRNA upstream of the exon-junction complex (EJC) and is recruited in a splicing- and cap-dependent manner to a region near the 5' end of the mRNA where it functions in mRNA export to the cytoplasm via the TAP/NFX1 pathway. The TREX complex is essential for the export of Kaposi's sarcoma-associated herpesvirus (KSHV) intronless mRNAs and infectious virus production. THOC5 in conjunction with ALYREF/THOC4 functions in NXF1-NXT1 mediated nuclear export of HSP70 mRNA; both proteins enhance the RNA binding activity of NXF1 and are required for NXF1 localization to the nuclear rim. Involved in transcription elongation and genome stability. Involved in alternative polyadenylation site choice by recruiting CPSF6 to 5' region of target genes; probably mediates association of the TREX and CFIm complexes.Regulates the expression of myeloid transcription factors CEBPA, CEBPB and GAB2 by enhancing the levels of phosphatidylinositol 3,4,5-trisphosphate. May be involved in the differentiation of granulocytes and adipocytes. Essential for hematopoietic primitive cell survival and plays an integral role in monocytic development.
Domains: FmiP_Thoc5 (PF09766)

Pathways
Nucleocytoplasmic transport (map03013)

Associated metabolites
Phosphatidylinositol 3,4,5-trisphosphate

Gene Ontology
Biological process: monocyte differentiation; mRNA 3'-end processing; negative regulation of DNA damage checkpoint; positive regulation of DNA-templated transcription, elongation; primitive hemopoiesis; RNA export from nucleus; mRNA export from nucleus; RNA splicing; intronless viral mRNA export from host nucleus
Cellular component: THO complex part of transcription export complex; THO complex; nucleus; cytoplasm; nucleoplasm; transcription export complex
Molecular function: mRNA binding

References
PMID 15489334, PMID 18669648, PMID 19690332, PMID 10591208, PMID 19413330, PMID 17525332, PMID 16959974, PMID 15461802, PMID 10231032, PMID 19165146, PMID 20068231, PMID 15833825, PMID 15998806, PMID 17190602, PMID 18974867, PMID 22814378, PMID 23186163, PMID 21269460, PMID 24275569, PMID 28112733, PMID 21406692, PMID 8242058, PMID 18373705, PMID 19059247, PMID 22144908, PMID 22893130, PMID 23299939, PMID 23032722, PMID 23685434, PMID 25662211, PMID 26382858